Pathway: CTP biosynthesis via de novo pathway
Organism: Burkholderia vietnamiensis (strain G4 / LMG 22486) (Burkholderia cepacia (strain R1808))

Class: Pyrimidine metabolism

Sub-pathway: UDP from UMP (UMPK route)
Step 1 of 1: Uridylate kinase, gene pyrH (Bcep1808_1923), UniProt A4JF73, EC 2.7.4.22
  UMP + ATP = UDP + ADP [RHEA:24400]
  Regulation: Inhibited by UTP.
  Location: Cytoplasm
  Function: Catalyzes the reversible phosphorylation of UMP to UDP.
  Evidence for the pathway: by sequence model

Sub-pathway: CTP from UDP
Step 2 of 2: CTP synthase, gene pyrG (Bcep1808_2188), UniProt A4JFY7, EC 6.3.4.2
  UTP + L-glutamine + ATP + H2O = CTP + L-glutamate + ADP + phosphate + 2 H(+) [RHEA:26426]
  L-glutamine + H2O = L-glutamate + NH4(+) [RHEA:15889]
  UTP + NH4(+) + ATP = CTP + ADP + phosphate + 2 H(+) [RHEA:16597]
  Regulation: Allosterically activated by GTP, when glutamine is the substrate; GTP has no effect on the reaction when ammonia is the substrate. The allosteric effector GTP functions by stabilizing the protein conformation that binds the tetrahedral intermediate(s) formed during glutamine hydrolysis. Inhibited by the product CTP, via allosteric rather than competitive inhibition.
  Evidence for the pathway: by sequence model
